Aminopentol (cpd21049) in ModelSEED biochemistry

formula C22H48NO5, charge 1, mass 405.0; SMILES CCCC[C@@H](C)[C@@H](O)[C@@H](O)C[C@@H](C)C[C@H](O)CCCC[C@@H](O)C[C@H](O)[C@H](C)[NH3+]; InChIKey UWWVLQOLROBFTD-GADKELDLSA-O

Synonyms: (2S,3S,5R,10R,12S,14S,15R,16R)-2-amino-12,16-dimethylicosane-3,5,10,14,15-pentol; (2S,3S,5R,10R,12S,14S,15R,16R)-3,5,10,14,15-pentahydroxy-12,16-dimethylicosan-2-aminium; AP1; AP1 metabolite; HFB1(1+); aminopentol(1+)

KEGG C19805; MetaCyc CPD-13182; ChEBI 62526

Formed in:
- 2 H2O + Fumonisin B1 => 2 H+ + 2 tricarballylate + Aminopentol (rxn16519, EC 3.1.1.87)
Consumed in:
- Pyruvate + Aminopentol <=> L-Alanine + (3S,5R,10S,12R,14R,15S,16S)-3,5,10,14,15-pentahydroxy-12,16-dimethylicosan-2-one (rxn22728)